Pathway figure: Highlights the RAS/RAF/MEK/ERK signaling cascade in Non-Small Cell Lung Cancer (NSCLC) adenocarcinoma, which is activated in 25%–30% of cases
Paper: Natural products as kinase inhibitors in lung cancer: molecular mechanisms, therapeutic potential, and clinical trials. Adil Farooq Wali, et al. Front Pharmacol. 2026 Feb 25;17(NA). PMC12975763, F3
Possible Homo sapiens genes, matched automatically to the figure's text: GAB2, GRB2, EGF

Caption: Highlights the RAS/RAF/MEK/ERK signaling cascade in Non-Small Cell Lung Cancer (NSCLC) adenocarcinoma, which is activated in 25%–30% of cases. Binding of epidermal growth factor (EGF) to receptor tyrosine kinases (RTKs) triggers a cascade involving adaptor proteins GAB2, GRB2, and SOS, leading to activation of Ras, Raf, MEK1/2, and ERK1/2. Mutations in KRAS (codons 12, 13, 61) and BRAF V600E lead to persistent pathway activation, resulting in uncontrolled cell proliferation, growth, and survival. Targeted therapies are shown at key steps: Trametinib and Selumetinib inhibit MEK1/2, while Ulixertinib targets ERK1/2, aiming to suppress downstream oncogenic signaling and inhibit tumor progression in NSCLC. Created in https://BioRender.com Abbreviations: BRAF, v-raf murine sarcoma viral oncogene homolog B1; ERK, extracellular signal-regulated kinase; KRAS, Kirsten rat sarcoma viral oncogene homolog; MEK, mitogen-activated protein kinase; NSCLC, non-small cell lung cancer; RAF, rapidly accelerated fibrosarcoma; RAS, rat sarcoma
